Unk (MGI:MGI:2442456)
Organism: Mus musculus
Type: Gene Ontology causal activity model

Annotated activities:
- Unk has mRNA CDS binding; occurs in brain [direct assay: PMID 25737280]
- Unk acts causally upstream of or within neuron migration (occurs in embryo) [mutant phenotype: PMID 25737280]
- Unk has ribosome binding; occurs in brain [direct assay: PMID 25737280]